Organism: Thermosynechococcus vestitus (strain NIES-2133 / IAM M-273 / BP-1)

Sub-pathway: CO(2) and NH(3) from urea (urease route)
Step 1 of 1: Urease subunit gamma, gene ureA (tlr0981), UniProt Q8DK85, EC 3.5.1.5
  urea + 2 H2O + H(+) = hydrogencarbonate + 2 NH4(+) [RHEA:20557]
  Location: Cytoplasm
  Evidence for the pathway: by sequence model
Step 1 of 1: Urease subunit beta, gene ureB (tll0330), UniProt Q8DLZ6, EC 3.5.1.5
  urea + 2 H2O + H(+) = hydrogencarbonate + 2 NH4(+) [RHEA:20557]
  Location: Cytoplasm
  Evidence for the pathway: by sequence model
Step 1 of 1: Urease subunit alpha, gene ureC (tlr0005), UniProt Q8DMV6, EC 3.5.1.5
  urea + 2 H2O + H(+) = hydrogencarbonate + 2 NH4(+) [RHEA:20557]
  Cofactors: Ni cation
  Location: Cytoplasm
  Evidence for the pathway: by sequence model

Pathway: urea degradation (nitrogen metabolism) in Thermosynechococcus vestitus (strain NIES-2133 / IAM M-273 / BP-1).
